One subsystem of iCN900, a genome-scale metabolic model of Clostridioides difficile 630: 11 reactions and 11 genes.

- Chorismate + L-Glutamine → 4-amino-4-deoxychorismate + L-Glutamate in the cytosol. 4-amino-4-deoxychorismate synthase (EC 2.6.1.85), encoded by pabA and pabB.
- 4-amino-4-deoxychorismate → 4-Aminobenzoate + H+ + Pyruvate in the cytosol. 4-aminobenzoate synthase (EC 4.1.3.38), encoded by CD630_12260 or pabC.
- 4-Aminobenzoate + 6-hydroxymethyl dihydropterin → Dihydropteroate + Diphosphate in the cytosol. DHPS2_2, encoded by folP.
- ATP + Dihydropteroate + L-Glutamate → ADP + 7,8-Dihydrofolate + H+ + Phosphate in the cytosol. Dihydrofolate synthase (EC 6.3.2.12, 6.3.2.17), encoded by folC.
- 4-aminobenzoate-glutamate + H2O + H+ ⇌ 4-Aminobenzoate + D-Glutamate in the cytosol. DACL, encoded by CD630_28590 or CD630_31820.
- 4-Aminobenzoate + 6-hydroxymethyl-dihydropterin pyrophosphate → Dihydropteroate + Diphosphate in the cytosol. Dihydropteroate synthase (EC 2.5.1.15), encoded by folP.
- GTP + H2O → 2-Amino-4-hydroxy-6-(erythro-1,2,3-trihydroxypropyl)dihydropteridine triphosphate + Formate + H+ in the cytosol. GTP cyclohydrolase I (EC 3.5.4.16), encoded by folE.
- 2-Amino-4-hydroxy-6-(erythro-1,2,3-trihydroxypropyl)dihydropteridine triphosphate + H2O → Dihydroneopterin monophosphate + H+ + Diphosphate in the cytosol. Dihydroneopterin triphosphate pyrophosphatase (EC 3.6.1.67), no gene assigned.
- Dihydroneopterin monophosphate + H2O → Dihydroneopterin + Phosphate in the cytosol. Dihydroneopterin monophosphate dephosphorylase (EC 3.6.1.-), no gene assigned.
- Dihydroneopterin → 6-hydroxymethyl dihydropterin + Glycolaldehyde in the cytosol. Dihydroneopterin aldolase reversible (EC 4.1.2.25), encoded by folB.
- 6-hydroxymethyl dihydropterin + ATP → 6-hydroxymethyl-dihydropterin pyrophosphate + AMP + H+ in the cytosol. 6-hydroxymethyl-dihydropterin pyrophosphokinase (EC 2.7.6.3), encoded by folK.

Genes: folP, folK, pabA, pabB, folC, CD630_12260, pabC, CD630_28590, CD630_31820, folE, folB

Subsystem: Folate biosynthesis